Deregulation of JAK2 signaling underlies primary cutaneous CD8+ aggressive epidermotropic cytotoxic T-cell lymphoma
Deregulation of JAK2 signaling underlies primary cutaneous CD8+ aggressive epidermotropic cytotoxic T-cell lymphoma. Armando N. Bastidas Torres, et al. Haematologica. 2022 Mar 1;107(3):702-714. PMC8883537, F5

Small-scale mutations in genes of the JAK-STAT pathway are predominant in pcAECyTCL. (A) Diagrams showing deleterious indels and single nucleotide variants (SNV) in JAK2, JAK3, STAT3, STAT5B, SH2B3 and SOCS1 detected in primary cutaneous CD8+ aggressive epidermotropic cytotoxic T-cell lymphoma (pcAECyTCL) by whole-genome sequencing (). (B) Sanger chromatograms confirming presence of bona fide pathogenic SNV in patients with pcAECyTCL. (C) Summary of genetic alterations affecting members of the JAK-STAT pathway in pcAECyTCL.

Automatic matches of the figure's words to Homo sapiens gene names (unchecked): JAK2, JAK3, COIL, STAT3, PTPRC, SH2B3, SOCS1, STAT5B, TG
